Relations of Homo sapiens PCDHGB6 in Comparative Toxicogenomics Database, through Pathway Commons
Gene-to-gene relations here were derived automatically, often by joining two papers through a shared chemical. They need not mean that one gene acts on the other.

PCDHGB6 is affected by CGP 52608 [PMID 28238834]; Delta(9)-tetrahydrocannabinol [PMID 29691375]; S-(1,2-dichlorovinyl)-L-cysteine [PMID 35811015]; aflatoxin B1 [PMID 27153756]; arsenite(3-) [PMID 23974009]; atrazine [PMID 22378314]; lipopolysaccharide [PMID 35811015]; valproic acid [PMID 29154799].
PCDHGB6 is in a complex with RORA.